Prpsap2 (MGI:MGI:2384838)
Organism: Mus musculus
Type: Gene Ontology causal activity model

Annotated activities:
- Prpsap2 acts causally upstream of or within bone development [mutant phenotype: PMID 22876197]